Reaction: 2,2-Dimethyloxirane + H2O = 2-methylpropane-1,2-diol
Mass and charge balanced.
Compounds:
- 2,2-Dimethyloxirane (MNXM116286; chebi:193943), C4H8O, charge 0, SMILES CC1(C)CO1
- H2O (WATER; mnx:WATER), H2O, charge 0, SMILES [H]O[H]
- 2-methylpropane-1,2-diol (MNXM162422; chebi:131845), C4H10O2, charge 0, SMILES CC(C)(O)CO

The same reaction in each source database:
- MetaCyc: 1,2-epoxy-2-methylpropane + H2O => 2-methylpropane-1,2-diol
- ModelSEED: H2O + 1,2-epoxy-2-methylpropane = 2-methyl-1,2-propanediol

Names: soluble epoxide hydrolase
EC numbers: 3.3.2.10 (soluble epoxide hydrolase)
Source identifiers: MetaCyc RXN-17589, ModelSEED rxn48384
MetaNetX MNXR121021
